Carbon Monoxide
Rattus norvegicus, Comparative Toxicogenomics Database, MeSH D002248

Carbon Monoxide results in increased expression of protein:
- Gabpa, Nrf1, Ppargc1a, Sod2, Tfam (PMID 17179207)
- Il10, Il1b, Il1rl1, Il33, Tnf (PMID 31732924)
- Casp3, Casp9, Dnm1l (PMID 37860845)
- Adipoq (PMID 19356108)
- Adm (PMID 10666155)
- Edn1 (PMID 11781074)
- Epo (PMID 9263988)
- Hmox1 (PMID 19520142)
- Nfe2l2 (PMID 25348283)

Carbon Monoxide results in increased expression of mRNA:
- Adm, Ackr5 (PMID 10666155)
- Edn1, Nppa (PMID 11781074)
- Gclc, Nfe2l2 (PMID 34032369)
- Casp9 (PMID 37860845)
- Duox2 (PMID 29223502)
- Epo (PMID 9263988)
- Ero1a (PMID 12752442)

Carbon Monoxide results in increased activity of protein:
- Casp3, Casp7, Casp8, Casp9 (PMID 25562542)
- Abcc2 (PMID 13678533)
- Alad (PMID 1032310)
- Hmox1 (PMID 19520142)
- Xdh (PMID 1447108)

Carbon Monoxide results in decreased expression of protein:
- Cd86, Nos2 (PMID 12201358)
- Cat (PMID 34032369)
- Duox2 (PMID 29223502)
- Mfn2 (PMID 37860845)

Carbon Monoxide results in decreased expression of mRNA:
- Bdnf, Ntf3 (PMID 27113706)
- Mfn2, Prkaa2 (PMID 37860845)

Carbon Monoxide results in increased localization of protein:
- Nfe2l2 (PMID 18845810)

Carbon Monoxide affects the expression of mRNA:
- Ngf (PMID 27113706)

Carbon Monoxide results in increased metabolism of protein:
- Xdh (PMID 1447108)

Interactions in context:
- 2-(4-morpholinyl)-8-phenyl-4H-1-benzopyran-4-one inhibits the reaction [[Carbon Monoxide results in increased expression of ADIPOQ protein] which results in increased phosphorylation of AKT1 protein] (PMID 19356108)
- 2-(4-morpholinyl)-8-phenyl-4H-1-benzopyran-4-one inhibits the reaction [[Carbon Monoxide results in increased expression of ADIPOQ protein] which results in increased phosphorylation of NOS3 protein] (PMID 19356108)
- [Carbon Monoxide results in increased expression of ADIPOQ protein] inhibits the reaction [TNF protein results in increased activity of CASP3 protein] (PMID 19356108)
- [Carbon Monoxide results in increased expression of ADIPOQ protein] inhibits the reaction [TNF protein results in increased expression of ICAM1 protein] (PMID 19356108)
- [Carbon Monoxide results in increased expression of ADIPOQ protein] inhibits the reaction [TNF protein results in increased expression of VCAM1 protein] (PMID 19356108)
- [Carbon Monoxide results in increased expression of ADIPOQ protein] which results in increased expression of PECAM1 protein (PMID 19356108)
- [Carbon Monoxide results in increased expression of ADIPOQ protein] which results in increased phosphorylation of AKT1 protein (PMID 19356108)
- [Carbon Monoxide results in increased expression of ADIPOQ protein] which results in increased phosphorylation of NOS3 protein (PMID 19356108)
- Carbon Monoxide results in increased phosphorylation of and results in increased activity of AKT1 protein (PMID 17179207)
- CAT protein inhibits the reaction [Carbon Monoxide results in increased phosphorylation of and results in increased activity of AKT1 protein] (PMID 17179207)
- Carbon Monoxide inhibits the reaction [[Phenobarbital co-treated with bromobenzene] results in decreased activity of ALAD protein] (PMID 6740708)
- Carbon Monoxide results in decreased expression of and results in decreased secretion of BDNF protein (PMID 27113706)
- Carbon Monoxide inhibits the reaction [Carbon Tetrachloride results in increased activity of CASP3 protein] (PMID 17173083)
- Carbon Monoxide results in increased cleavage of and results in increased activity of CASP3 protein (PMID 19520142)
- Hemin inhibits the reaction [Carbon Monoxide results in increased cleavage of and results in increased activity of CASP3 protein] (PMID 19520142)
- sulforaphane inhibits the reaction [Carbon Monoxide results in increased expression of CASP3 mRNA] (PMID 37860845)
- tin protoporphyrin IX inhibits the reaction [Hemin inhibits the reaction [Carbon Monoxide results in increased cleavage of and results in increased activity of CASP3 protein]] (PMID 19520142)
- sulforaphane inhibits the reaction [Carbon Monoxide results in increased expression of CASP9 mRNA] (PMID 37860845)
- sulforaphane inhibits the reaction [Carbon Monoxide results in increased expression of CASP9 protein] (PMID 37860845)
- CAT protein inhibits the reaction [Carbon Monoxide promotes the reaction [NRF1 protein binds to TFAM promoter]] (PMID 17179207)
- NFE2L2 protein inhibits the reaction [Carbon Monoxide results in decreased expression of CAT protein] (PMID 34032369)
- Carbon Monoxide inhibits the reaction [CYP1A1 protein results in increased reduction of sodium chromate(VI)] (PMID 1903091)
- Carbon Monoxide inhibits the reaction [CYP2B1 protein results in increased reduction of sodium chromate(VI)] (PMID 1903091)
- Carbon Monoxide inhibits the reaction [CYP2E1 protein results in increased reduction of sodium chromate(VI)] (PMID 1903091)
- sulforaphane inhibits the reaction [Carbon Monoxide results in increased expression of DNM1L protein] (PMID 37860845)
- Carbon Monoxide deficiency promotes the reaction [HMOX2 mutant form results in increased expression of EDN1 protein] (PMID 12969895)
- 1H-(1,2,4)oxadiazolo(4,3-a)quinoxalin-1-one inhibits the reaction [Carbon Monoxide results in increased expression of GABPA protein] (PMID 17179207)
- 2-(4-morpholinyl)-8-phenyl-4H-1-benzopyran-4-one inhibits the reaction [Carbon Monoxide results in increased expression of GABPA protein] (PMID 17179207)
- Carbon Monoxide promotes the reaction [GABPA protein binds to TFAM promoter] (PMID 17179207)
- [NFE2L2 protein co-treated with Carbon Monoxide] results in increased expression of GCLC mRNA (PMID 34032369)
- Edaravone promotes the reaction [Carbon Monoxide results in increased expression of HMOX1 protein] (PMID 25348283)
- Hemin promotes the reaction [Carbon Monoxide results in increased activity of HMOX1 protein] (PMID 19520142)
- Hemin promotes the reaction [Carbon Monoxide results in increased expression of HMOX1 protein] (PMID 19520142)
- tin protoporphyrin IX inhibits the reaction [Carbon Monoxide results in increased activity of HMOX1 protein] (PMID 19520142)
- HMOX2 protein affects the abundance of Carbon Monoxide (PMID 12969895)
- HMOX2 protein affects the chemical synthesis of Carbon Monoxide (PMID 11342580)
- (3R)-((2,3-dihydro-5-methyl-3-((4-morpholinyl)methyl)pyrrolo-(1,2,3-de)-1,4-benzoxazin-6-yl)(1-naphthalenyl))methanone promotes the reaction [Carbon Monoxide results in increased expression of IL10 protein] (PMID 31732924)
- iodopravadoline inhibits the reaction [(3R)-((2,3-dihydro-5-methyl-3-((4-morpholinyl)methyl)pyrrolo-(1,2,3-de)-1,4-benzoxazin-6-yl)(1-naphthalenyl))methanone promotes the reaction [Carbon Monoxide results in increased expression of IL10 protein]] (PMID 31732924)
- (3R)-((2,3-dihydro-5-methyl-3-((4-morpholinyl)methyl)pyrrolo-(1,2,3-de)-1,4-benzoxazin-6-yl)(1-naphthalenyl))methanone inhibits the reaction [Carbon Monoxide results in increased expression of IL1B protein] (PMID 31732924)
- iodopravadoline inhibits the reaction [(3R)-((2,3-dihydro-5-methyl-3-((4-morpholinyl)methyl)pyrrolo-(1,2,3-de)-1,4-benzoxazin-6-yl)(1-naphthalenyl))methanone inhibits the reaction [Carbon Monoxide results in increased expression of IL1B protein]] (PMID 31732924)
- (3R)-((2,3-dihydro-5-methyl-3-((4-morpholinyl)methyl)pyrrolo-(1,2,3-de)-1,4-benzoxazin-6-yl)(1-naphthalenyl))methanone promotes the reaction [Carbon Monoxide results in increased expression of IL1RL1 protein] (PMID 31732924)
- iodopravadoline inhibits the reaction [(3R)-((2,3-dihydro-5-methyl-3-((4-morpholinyl)methyl)pyrrolo-(1,2,3-de)-1,4-benzoxazin-6-yl)(1-naphthalenyl))methanone promotes the reaction [Carbon Monoxide results in increased expression of IL1RL1 protein]] (PMID 31732924)
- (3R)-((2,3-dihydro-5-methyl-3-((4-morpholinyl)methyl)pyrrolo-(1,2,3-de)-1,4-benzoxazin-6-yl)(1-naphthalenyl))methanone promotes the reaction [Carbon Monoxide results in increased expression of IL33 protein] (PMID 31732924)
- AM 251 inhibits the reaction [(3R)-((2,3-dihydro-5-methyl-3-((4-morpholinyl)methyl)pyrrolo-(1,2,3-de)-1,4-benzoxazin-6-yl)(1-naphthalenyl))methanone promotes the reaction [Carbon Monoxide results in increased expression of IL33 protein]] (PMID 31732924)
- [Carbon Monoxide co-treated with (3R)-((2,3-dihydro-5-methyl-3-((4-morpholinyl)methyl)pyrrolo-(1,2,3-de)-1,4-benzoxazin-6-yl)(1-naphthalenyl))methanone] results in increased expression of IL4 protein (PMID 31732924)
- iodopravadoline inhibits the reaction [[Carbon Monoxide co-treated with (3R)-((2,3-dihydro-5-methyl-3-((4-morpholinyl)methyl)pyrrolo-(1,2,3-de)-1,4-benzoxazin-6-yl)(1-naphthalenyl))methanone] results in increased expression of IL4 protein] (PMID 31732924)
- sulforaphane affects the reaction [Carbon Monoxide results in decreased expression of MFN2 protein] (PMID 37860845)
- sulforaphane inhibits the reaction [Carbon Monoxide results in decreased expression of MFN2 mRNA] (PMID 37860845)
- [(3R)-((2,3-dihydro-5-methyl-3-((4-morpholinyl)methyl)pyrrolo-(1,2,3-de)-1,4-benzoxazin-6-yl)(1-naphthalenyl))methanone co-treated with Carbon Monoxide] results in increased expression of MRC1 protein (PMID 31732924)
- iodopravadoline inhibits the reaction [[(3R)-((2,3-dihydro-5-methyl-3-((4-morpholinyl)methyl)pyrrolo-(1,2,3-de)-1,4-benzoxazin-6-yl)(1-naphthalenyl))methanone co-treated with Carbon Monoxide] results in increased expression of MRC1 protein] (PMID 31732924)
- Edaravone promotes the reaction [Carbon Monoxide results in increased expression of NFE2L2 protein] (PMID 25348283)
- NFE2L2 protein promotes the reaction [Carbon Monoxide results in increased expression of NFE2L2 mRNA] (PMID 34032369, 34032369)
- Carbon Monoxide results in decreased expression of and affects the secretion of NGF protein (PMID 27113706)
- 1H-(1,2,4)oxadiazolo(4,3-a)quinoxalin-1-one inhibits the reaction [Carbon Monoxide results in increased expression of NRF1 protein] (PMID 17179207)
- 2-(4-morpholinyl)-8-phenyl-4H-1-benzopyran-4-one inhibits the reaction [Carbon Monoxide promotes the reaction [NRF1 protein binds to PPARGC1A protein]] (PMID 17179207)
- 2-(4-morpholinyl)-8-phenyl-4H-1-benzopyran-4-one inhibits the reaction [Carbon Monoxide results in increased expression of NRF1 protein] (PMID 17179207)
- Carbon Monoxide promotes the reaction [NRF1 protein binds to PPARGC1A protein] (PMID 17179207)
- Carbon Monoxide promotes the reaction [NRF1 protein binds to TFAM promoter] (PMID 17179207)
- Carbon Monoxide results in decreased expression of and results in decreased secretion of NTF3 protein (PMID 27113706)
- 1H-(1,2,4)oxadiazolo(4,3-a)quinoxalin-1-one inhibits the reaction [Carbon Monoxide results in increased expression of PPARGC1A protein] (PMID 17179207)
- 2-(4-morpholinyl)-8-phenyl-4H-1-benzopyran-4-one inhibits the reaction [Carbon Monoxide results in increased expression of PPARGC1A protein] (PMID 17179207)
- sulforaphane inhibits the reaction [Carbon Monoxide results in decreased expression of PRKAA2 mRNA] (PMID 37860845)
- 1H-(1,2,4)oxadiazolo(4,3-a)quinoxalin-1-one inhibits the reaction [Carbon Monoxide results in increased expression of TFAM protein] (PMID 17179207)
- 2-(4-morpholinyl)-8-phenyl-4H-1-benzopyran-4-one inhibits the reaction [Carbon Monoxide results in increased expression of TFAM protein] (PMID 17179207)
- (3R)-((2,3-dihydro-5-methyl-3-((4-morpholinyl)methyl)pyrrolo-(1,2,3-de)-1,4-benzoxazin-6-yl)(1-naphthalenyl))methanone inhibits the reaction [Carbon Monoxide results in increased expression of TNF protein] (PMID 31732924)
- Carbon Monoxide inhibits the reaction [Carbon Tetrachloride results in increased expression of TNF protein] (PMID 17173083)
- iodopravadoline inhibits the reaction [(3R)-((2,3-dihydro-5-methyl-3-((4-morpholinyl)methyl)pyrrolo-(1,2,3-de)-1,4-benzoxazin-6-yl)(1-naphthalenyl))methanone inhibits the reaction [Carbon Monoxide results in increased expression of TNF protein]] (PMID 31732924)

Effects on cell and tissue processes:
- Carbon Monoxide results in increased apoptotic chromosome condensation, in Brain (PMID 25348283)
- Edaravone inhibits the reaction [Carbon Monoxide results in increased apoptotic chromosome condensation], in Brain (PMID 25348283)
- Carbon Monoxide results in increased apoptotic process, in Astrocytes, Cells, Cultured (PMID 25562542)
- Carbon Monoxide results in increased apoptotic process, in Brain (PMID 34032369)
- NFE2L2 protein inhibits the reaction [Carbon Monoxide results in increased apoptotic process], in Brain (PMID 34032369)
- Oxygen inhibits the reaction [Carbon Monoxide results in increased apoptotic process], in Astrocytes, Cells, Cultured (PMID 25562542)
- Carbon Monoxide results in decreased ATP biosynthetic process, in Astrocytes, Cells, Cultured (PMID 25562542)
- Carbon Monoxide results in decreased cell population proliferation, in Astrocytes, Cells, Cultured (PMID 25562542)
- Carbon Monoxide inhibits the reaction [4-(N-methyl-N-nitrosamino)-1-(3-pyridyl)-1-butanone results in increased DNA methylation], in Lung (PMID 1893372)
- Carbon Monoxide inhibits the reaction [4-(N-methyl-N-nitrosamino)-1-(3-pyridyl)-1-butanone results in increased DNA methylation], in Nose (PMID 1893372)
- Carbon Monoxide results in decreased endoplasmic reticulum organization, in Brain, Neurons, Endoplasmic Reticulum (PMID 37860845)
- [cobaltiprotoporphyrin results in increased heme catabolic process] which results in increased abundance of Carbon Monoxide, in Liver (PMID 23525258)
- [Iron-Dextran Complex results in increased heme catabolic process] which results in increased abundance of Carbon Monoxide, in Liver (PMID 23525258)
- [zinc protoporphyrin results in decreased heme catabolic process] which results in decreased abundance of Carbon Monoxide, in Liver (PMID 23525258)
- Carbon Monoxide results in decreased learning (PMID 37860845)
- sulforaphane inhibits the reaction [Carbon Monoxide results in decreased learning] (PMID 37860845)
- Carbon Monoxide results in increased leukocyte migration involved in inflammatory response, in Brain (PMID 37860845)
- sulforaphane inhibits the reaction [Carbon Monoxide results in increased leukocyte migration involved in inflammatory response], in Brain (PMID 37860845)
- [Allopurinol results in decreased activity of XDH protein] inhibits the reaction [Carbon Monoxide results in increased membrane lipid catabolic process], in Brain (PMID 1447108)
- [[Carbon Monoxide results in increased activity of XDH protein] which results in increased abundance of Reactive Oxygen Species] which results in increased membrane lipid catabolic process, in Brain (PMID 1447108)
- Carbon Monoxide results in increased membrane lipid catabolic process, in Brain (PMID 1447108)
- Deferoxamine inhibits the reaction [Carbon Monoxide results in increased membrane lipid catabolic process], in Brain (PMID 1447108)
- SOD1 protein inhibits the reaction [Carbon Monoxide results in increased membrane lipid catabolic process], in Brain (PMID 1447108)
- [Tungsten results in decreased activity of XDH protein] inhibits the reaction [Carbon Monoxide results in increased membrane lipid catabolic process], in Brain (PMID 1447108)
- (3R)-((2,3-dihydro-5-methyl-3-((4-morpholinyl)methyl)pyrrolo-(1,2,3-de)-1,4-benzoxazin-6-yl)(1-naphthalenyl))methanone affects the reaction [Carbon Monoxide results in increased microglial cell activation], in CA3 Region, Hippocampal (PMID 31732924)
- Carbon Monoxide results in increased microglial cell activation, in CA3 Region, Hippocampal (PMID 31732924)
- iodopravadoline inhibits the reaction [Carbon Monoxide results in increased microglial cell activation], in CA3 Region, Hippocampal (PMID 31732924)
- Carbon Monoxide results in decreased mitochondrion organization, in Neurons, Mitochondria (PMID 37860845)
- Carbon Monoxide results in decreased mitochondrion organization, in Brain, Neurons, Mitochondria (PMID 37860845)
- sulforaphane inhibits the reaction [Carbon Monoxide results in decreased mitochondrion organization], in Brain, Neurons, Mitochondria (PMID 37860845)
- (3R)-((2,3-dihydro-5-methyl-3-((4-morpholinyl)methyl)pyrrolo-(1,2,3-de)-1,4-benzoxazin-6-yl)(1-naphthalenyl))methanone inhibits the reaction [Carbon Monoxide results in increased neuron apoptotic process], in CA1 Region, Hippocampal, Neurons (PMID 31732924)
- Carbon Monoxide results in increased neuron apoptotic process, in CA1 Region, Hippocampal, Neurons (PMID 31732924)
- Carbon Monoxide results in increased neuron apoptotic process, in Brain, Neurons (PMID 37860845)
- sulforaphane inhibits the reaction [Carbon Monoxide results in increased neuron apoptotic process], in Brain, Neurons (PMID 37860845)
- Carbon Monoxide results in increased nuclear fragmentation involved in apoptotic nuclear change, in Brain (PMID 25348283)
- Edaravone inhibits the reaction [Carbon Monoxide results in increased nuclear fragmentation involved in apoptotic nuclear change], in Brain (PMID 25348283)
- Carbon Monoxide inhibits the reaction [NADP results in increased oxidative demethylation], in Liver, Microsomes (PMID 8498088)
- Carbon Monoxide inhibits the reaction [[NADP results in increased oxidative demethylation] which results in decreased methylation of tangeretin], in Liver, Microsomes (PMID 8498088)
- Carbon Monoxide inhibits the reaction [[NADP results in increased oxidative demethylation] which results in increased chemical synthesis of Formaldehyde], in Liver, Microsomes (PMID 8498088)
- Carbon Monoxide results in increased positive regulation of neuron apoptotic process, in Neocortex (PMID 25348283)
- Carbon Monoxide results in increased positive regulation of neuron apoptotic process, in Hippocampus (PMID 25348283)
- Carbon Monoxide results in increased positive regulation of neuron apoptotic process, in Corpus Striatum (PMID 25348283)
- Edaravone inhibits the reaction [Carbon Monoxide results in increased positive regulation of neuron apoptotic process], in Neocortex (PMID 25348283)
- Edaravone inhibits the reaction [Carbon Monoxide results in increased positive regulation of neuron apoptotic process], in Hippocampus (PMID 25348283)
- Edaravone inhibits the reaction [Carbon Monoxide results in increased positive regulation of neuron apoptotic process], in Corpus Striatum (PMID 25348283)
- Carbon Monoxide results in increased positive regulation of response to oxidative stress, in Brain (PMID 25348283)
- 1H-(1,2,4)oxadiazolo(4,3-a)quinoxalin-1-one inhibits the reaction [Carbon Monoxide inhibits the reaction [Phenylephrine affects positive regulation of vasoconstriction]], in Aorta, Thoracic (PMID 9756530)
- Carbon Monoxide inhibits the reaction [Phenylephrine affects positive regulation of vasoconstriction], in Aorta, Thoracic (PMID 9756530)
- Carbon Monoxide affects regulation of mitochondrial membrane potential, in Astrocytes, Cells, Cultured (PMID 25562542)
- Carbon Monoxide affects regulation of mitochondrial membrane potential, in Cerebral Cortex, Mitochondria (PMID 34032369)
- Carbon Monoxide affects regulation of mitochondrial membrane potential, in Hippocampus, Mitochondria (PMID 34032369)
- Carbon Monoxide affects regulation of mitochondrial membrane potential, in Corpus Striatum, Mitochondria (PMID 34032369)
- NFE2L2 protein inhibits the reaction [Carbon Monoxide affects regulation of mitochondrial membrane potential], in Cerebral Cortex, Mitochondria (PMID 34032369)
- NFE2L2 protein inhibits the reaction [Carbon Monoxide affects regulation of mitochondrial membrane potential], in Hippocampus, Mitochondria (PMID 34032369)
- NFE2L2 protein inhibits the reaction [Carbon Monoxide affects regulation of mitochondrial membrane potential], in Corpus Striatum, Mitochondria (PMID 34032369)
- Oxygen inhibits the reaction [Carbon Monoxide affects regulation of mitochondrial membrane potential], in Astrocytes, Cells, Cultured (PMID 25562542)
- Carbon Monoxide results in decreased rough endoplasmic reticulum, in Brain, Neurons, Nissl Bodies (PMID 37860845)
- sulforaphane inhibits the reaction [Carbon Monoxide results in decreased rough endoplasmic reticulum], in Brain, Neurons, Nissl Bodies (PMID 37860845)
- Carbon Monoxide results in decreased sterol metabolic process, in Microsomes, Liver (PMID 12617470)
- [Carbon Monoxide results in decreased sterol metabolic process] which results in decreased oxidation of lanostenol analog, in Microsomes, Liver (PMID 12617470)
- (3R)-((2,3-dihydro-5-methyl-3-((4-morpholinyl)methyl)pyrrolo-(1,2,3-de)-1,4-benzoxazin-6-yl)(1-naphthalenyl))methanone inhibits the reaction [Carbon Monoxide affects swimming behavior] (PMID 31732924)
- Carbon Monoxide affects swimming behavior (PMID 31732924)
- Carbon Monoxide inhibits the reaction [Norepinephrine results in increased vasoconstriction], in Aorta (PMID 8712451)
- Halothane inhibits the reaction [Carbon Monoxide inhibits the reaction [Norepinephrine results in increased vasoconstriction]], in Aorta (PMID 8712451)
- Isoflurane inhibits the reaction [Carbon Monoxide inhibits the reaction [Norepinephrine results in increased vasoconstriction]], in Aorta (PMID 8712451)
- Carbon Monoxide results in decreased xenobiotic catabolic process, in Liver, Microsomes (PMID 9929512)
- [Carbon Monoxide results in decreased xenobiotic catabolic process] which results in decreased degradation of 3,5,5-trimethylhexanoylferrocene, in Liver, Microsomes (PMID 9929512)
- [[Carbon Monoxide results in decreased xenobiotic catabolic process] which results in decreased degradation of 3,5,5-trimethylhexanoylferrocene] which results in decreased abundance of Iron, in Liver, Microsomes (PMID 9929512)
- [Tobacco Smoke Pollution results in increased xenobiotic metabolic process] which results in increased abundance of Carbon Monoxide, in Blood (PMID 27793746, 27818348)
